Organism: Bacillus cereus (strain AH820)

Sub-pathway: AMP from ADP
Step 1 of 1: Adenylate kinase, gene adk (BCAH820_0144), UniProt B7JKE1, EC 2.7.4.3
  AMP + ATP = 2 ADP [RHEA:12973]
  Location: Cytoplasm
  Evidence for the pathway: by sequence model

Sub-pathway: AMP from adenine
Step 1 of 1: Adenine phosphoribosyltransferase, gene apt (BCAH820_4488), UniProt B7JPZ4, EC 2.4.2.7
  AMP + diphosphate = 5-phospho-alpha-D-ribose 1-diphosphate + adenine [RHEA:16609]
  Location: Cytoplasm
  Evidence for the pathway: by sequence model

Pathway: AMP biosynthesis via salvage pathway (purine metabolism) in Bacillus cereus (strain AH820).
